Data on one enzyme class from the literature (BRENDA) (part 1 of 4)
Reaction: ATP + 1-phosphatidyl-1D-myo-inositol 4-phosphate = ADP + 1-phosphatidyl-1D-myo-inositol 4,5-bisphosphate
Reaction and mechanism in Homo sapiens: ATP + 1-phosphatidyl-1D-myo-inositol 4-phosphate = ADP + 1-phosphatidyl-1D-myo-inositol 4,5-bisphosphate (an activation loop spanning the catalytic domain is responsible for determination of both substrate specificity and subcellular targeting) [Oude Weernink 2004]
Natural substrates and products in Homo sapiens: ATP + 1-phosphatidyl-1D-myo-inositol 4-phosphate -> ADP + 1-phosphatidyl-1D-myo-inositol 4,5-bisphosphate (Rho-kinase is involved in the Rho-controlled synthesis of 1-phosphatidyl-1D-myo-inositol 4,5-bisphosphate by phosphatidylinositol-4-phosphate 5-kinase) [Oude Weernink 2000]; ATP + 1-phosphatidyl-1D-myo-inositol 4-phosphate -> ADP + 1-phosphatidyl-1D-myo-inositol 4,5-bisphosphate (product: 1-phosphatidyl-1D-myo-inositol 4,5-bisphosphate has several important physiological functions, overview) [Kanaho 2003]; ARF6-dependent enzyme activation plays an important role in signal transduction of membrane ruffling formation through 1-phosphatidyl-1D-myo-inositol 4,5-bisphosphate [Kanaho 2003]; ATP + 1-phosphatidyl-1D-myo-inositol 4-phosphate -> ADP + 1-phosphatidyl-1D-myo-inositol 4,5-bisphosphate (1-phosphatidyl-1D-myo-inositol 4,5-bisphosphate is an important membrane lipid in several cellular processes e.g. in actin cytoskeleton regulation and membrane trafficking, in signaling of membrane receptors, for ion channel activity, and in gene expression and cell survival, overview) [Oude Weernink 2004]; subcellular localization and activity of isozymes are regulated by membrane receptors, by phosphorylation, and by small GTPases of the Rho and Arf families, detailed phosphoinositide metabolism, overview [Oude Weernink 2004]; ATP + 1-phosphatidyl-1D-myo-inositol 4-phosphate -> ADP + 1-phosphatidyl-1D-myo-inositol 4,5-bisphosphate [Perera 2005, Gallicchio 2010, Sakurai 2011, Sun 2013, Choi 2013, Lacalle 2015, Porciello 2016, Thapa 2013, Thapa 2015, Chakrabarti 2015, Muscolini 2013, Muscolini 2015, Kallikourdis 2016, Kubo 2015, Wu 2020, Sun 2016, De La Cruz 2020, Gonzales 2020, Yang 2019]; beta-arrestins direct the localization of phosphatidylinositol 4-phosphate 5-kinase 1alpha and phosphatidylinositol 4,5-bisphosphate production to agonist-activated 7-transmembrane receptors, thereby regulating receptor internalization [Nelson 2008]; phosphatidylinositol 4-phosphate 5-kinase beta is involved in polarization at the uropod of neutrophil-differentiated HL60 cells. Phosphatidylinositol 4-phosphate 5-kinase beta localization is independent of its lipid kinase activity, but requires the 83 C-terminal amino acids. The C-terminus interacts with 4.1-ezrin-radixin-moesin-binding phosphoprotein 50, which enables further interactions with ezrin-radixin-moesin proteins and the Rho-GDP dissociation inhibitor [Lacalle 2007]
Substrates and products in Homo sapiens: ATP + 1-phosphatidyl-1D-myo-inositol 4-phosphate -> ADP + 1-phosphatidyl-1D-myo-inositol 4,5-bisphosphate [Smith 1986, Bazenet 1992, Ling 1989, Zhang 1997, Kanaho 2003, Oude Weernink 2004, Akiyama 2005, Halstead 2006, Kisseleva 2005, Thapa 2015]; GTP + 1-phosphatidyl-1D-myo-inositol 4-phosphate -> GDP + 1-phosphatidyl-1D-myo-inositol 4,5-bisphosphate (0.05 mM GTP is 2fold more active than ATP with type II enzyme. 0.05 mM GTP is 5fold more active than ATP with the type I enzyme) [Bazenet 1992]; ATP + phosphatidylinositol 3-phosphate -> ADP + phosphatidylinositol 3,4-bisphosphate [Zhang 1997]; ATP + phosphatidylinsositol 3,4-bisphosphate -> ADP + phosphatidylinositol 3,4,5-trisphosphate [Zhang 1997]; endosome-bound phosphatidylinositol 4-phosphate 5-kinase homolog PIP5K-like 1 recruits phosphatidylinositol 4-phosphate 5-kinases to intracellular compartments and interacts with them in cells [Yang 2019]
Cofactors in Homo sapiens: ATP [Kanaho 2003, Oude Weernink 2004, Perera 2005, Akiyama 2005, Halstead 2006, Kisseleva 2005, Gallicchio 2010, Sakurai 2011]
Metals and ions in Homo sapiens: Mg2+ (Km: 2 mM, Mg2+ is three times more effective than Mn2+) [Ling 1989]; Mn2+ (Km: 0.2 mM, Mg2+ is three times more effective than Mn2+) [Ling 1989]; Mg2+ [Kanaho 2003, Oude Weernink 2004, Perera 2005]; Mg2+ (required) [Gallicchio 2010, Sakurai 2011]
Activators (+) in Homo sapiens: heparin (type I enzyme is stimulated at low concentrations) [Bazenet 1992]; spermine (2 mM, 4fold increase in activity of type I enzyme, no effect on type II enzyme) [Bazenet 1992]; Triton X-100 (the optimal activity obtained in Triton X-100 is 6fold higher than that obtained in the absence of Triton X-100) [Ling 1989]; small G proteins ARF (ARF activation absolutely requires the presence of phosphatidic acid, which cannot be substituted by phosphatidylserine, phosphatidylethanolamine, or lysophosphatidic acid, but by competitive phosphatidylcholine) [Kanaho 2003]; lysophosphatidic acid (mechanism overview) [Oude Weernink 2004]; small GTPase Arf (involved in membrane receptor-mediated regulation, acts via effectors, mechanism overview) [Oude Weernink 2004]; small GTPase Rho (involved in membrane receptor-mediated regulation, acts via effectors, mechanism overview) [Oude Weernink 2004]; phosphatidic acid (activates isozyme alpha by 2.0fold) [Perera 2005]; Ajuba (dramatic activation of enzymatic activity) [Kisseleva 2005]; advanced glycation end products (may stimulate PIP5Kgamma to increase 1-phosphatidyl-1D-myo-inositol 4,5-bisphosphate production, which may enhance adaptor protein complex 2 localisation to clathrin pits, increase clathrin pit formation, enhance renal Na+/K+ ATPase cargo recognition by adaptor protein complex 2 and/or stimulate cytosolic phospholipase A2 alpha activity) [Gallicchio 2010]; phosphatidic acid [Porciello 2016]; CD28 (CD28 recruits and activates the enzyme) [Muscolini 2013]; CD28 [Muscolini 2015]
Inhibitors (-) in Homo sapiens: 1-phosphatidyl-1D-myo-inositol 4,5-bisphosphate (20 nM, maximal inhibition) [Smith 1986]; heparin (type II kinase) [Bazenet 1992]; 1-phosphatidyl-1D-myo-inositol 4,5-bisphosphate (half-maximal inhibition at a ratio of 1-phosphatidyl-1D-myo-inositol 4,5-bisphosphate to 1-phosphatidyl-1D-myo-inositol 4-phosphate of 1.5:1) [Ling 1989]; H2O2 (the enzyme is inhibited after 20 min incubation with 0.6 mM H2O2) [Halstead 2006]; not inhibited by SP600125, SB203580, ZVAD-fmk, wortmannin or LY294002 [Halstead 2006]; Wortmannin [Kubo 2015]
KM in Homo sapiens: 0.0012 mM for 1-phosphatidyl-1D-myo-inositol 4-phosphate (in 1-phosphatidyl-1D-myo-inositol 4-phosphate in membranes, type I enzyme) [Bazenet 1992]; 0.0014 mM for 1-phosphatidyl-1D-myo-inositol 4-phosphate (in 1-phosphatidyl-1D-myo-inositol 4-phosphate liposomes, type I enzyme) [Bazenet 1992]; 0.005 mM for ATP (type II enzyme) [Bazenet 1992]; 0.006 mM for 1-phosphatidyl-1D-myo-inositol 4-phosphate (in 1-phosphatidyl-1D-myo-inositol 4-phosphate micelles, type I enzyme) [Bazenet 1992]; 0.025 mM for ATP (type I enzyme) [Bazenet 1992]; 0.04 mM for 1-phosphatidyl-1D-myo-inositol 4-phosphate (in 1-phosphatidyl-1D-myo-inositol 4-phosphate liposomes, type II enzyme) [Bazenet 1992]; 0.06 mM for 1-phosphatidyl-1D-myo-inositol 4-phosphate (in 1-phosphatidyl-1D-myo-inositol 4-phosphate micelles, type II enzyme) [Bazenet 1992]; 0.002 mM for ATP (pH 7.4, 23-25°C) [Ling 1989]; 0.005 mM for 1-phosphatidyl-1D-myo-inositol 3-phosphate (pH 7.5, enzyme type Ibeta) [Zhang 1997]; 0.006 mM for phosphatidylinositol 3,4-bisphosphate (pH 7.5, enzyme type Ibeta) [Zhang 1997]; 0.047 mM for 1-phosphatidyl-1D-myo-inositol 4-phosphate (pH 7.5, enzyme type Ialpha) [Zhang 1997]; 0.05 mM for 1-phosphatidyl-1D-myo-inositol 4-phosphate (pH 7.5, enzyme type IIalpha) [Zhang 1997]; 0.065 mM for 1-phosphatidyl-1D-myo-inositol 3-phosphate (pH 7.5, enzyme type Ialpha) [Zhang 1997]; 0.08 mM for phosphatidylinositol 3,4-bisphosphate (pH 7.5, enzyme type IIalpha) [Zhang 1997]; 0.12 mM for phosphatidylinositol 3-phosphate (pH 7.5, enzyme type IIalpha) [Zhang 1997]; 0.262 mM for 1-phosphatidyl-1D-myo-inositol 4-phosphate (pH 7.5, enzyme type Ibeta) [Zhang 1997]; 4.1 mM for 1-phosphatidyl-1D-myo-inositol 4-phosphate (recombinant isozyme alpha) [Perera 2005]
Specific activity in Homo sapiens: 0.015 µmol/min/mg (membrane bound type II enzyme) [Bazenet 1992]; 0.023 µmol/min/mg (cytosolic enzyme) [Bazenet 1992]; 0.117 µmol/min/mg [Ling 1989]; recombinant isozyme alpha [Perera 2005]
Function in Homo sapiens: physiological function (phosphatidylinositol 4,5 bisphosphate is a major membrane phospholipid that affects cellular processes such as actin cytoskeleton modulation, membrane trafficking and ion channel activity. Isozyme PIP5Kgamma is essential for advanced glycation end products induced inhibition of renal Na+/K+ ATPase activity) [Gallicchio 2010]; upon activation by semaphorin 3E, plexin-D1 recruits phosphatidylinositol-4-phosphate 5-kinase, and its enzymatic lipid product, phosphatidylinositol 4,5-bisphosphate, binds to the pleckstrin homology domain of guanine nucleotide exchange protein 100, GEP100. Phosphatidylinositol 4,5-bisphosphate binding to GEP100 enhances its guanine nucleotide exchange factor activity toward Arf6, thus resulting in the disassembly of integrin-mediated focal adhesions and endothelial cell collapse [Sakurai 2011]; malfunction (isozyme PIP5Kalpha knockdown reduces 1-phosphatidyl-1D-myo-inositol 4,5-bisphosphate levels and disrupts Toll/IL-1 receptor domain-containing adaptor protein membrane targeting by lipopolysaccharide) [Nguyen 2013]; metabolism (phosphorylation of 1-phosphatidyl-1D-myo-inositol 4-phosphate by the type I PI 4-phosphate 5-kinase (PIP5K) family members including PIP5Kalpha, PIP5Kbeta, and PIP5Kgamma isoforms is the major pathway of 1-phosphatidyl-1D-myo-inositol 4,5-bisphosphate synthesis in mammalian cells) [Nguyen 2013]; physiological function (1-phosphatidyl-1D-myo-inositol 4,5-bisphosphate regulates many critical cellular events and mediates plasma membrane localization of the Toll/IL-1 receptor domain-containing adaptor protein (TIRAP), required for the MyD88-dependent Toll-like receptor 4 signaling pathway. Phosphatidylinositol 4-phosphate 5-kinase alpha facilitates toll-like receptor 4-mediated microglial inflammation through regulation of the toll/interleukin-1 receptor domain-containing adaptor protein location) [Nguyen 2013]; physiological function (the enzyme and sorting nexin 5 protein form a signaling nexus that controls epidermal growth factor receptor endosomal sorting, degradation, and signaling) [Sun 2013]; physiological function (the enzyme interacts with the cytoskeleton regulator IQGAP1 and modulates IQ motif containing GTPase activating protein 1 (IQGAP1) function in migration. The enzyme is required for IQGAP1 recruitment to the leading edge membrane in response to integrin or growth factor receptor activation) [Choi 2013]; physiological function (T lymphocyte triggering is finely tuned by phosphatidylinositol 4,5-biphosphate kinases activity) [Porciello 2016]
Function in Homo sapiens: physiological function (the enzyme regulates Src activation downstream of growth factor receptors and integrins. The enzyme and Src synergistically control anchorage-independent tumor cell growth) [Thapa 2013]; malfunction enzyme knockdown impairs Akt activation in response to both FBS and ECM protein stimulation [Thapa 2015]; physiological function enzyme overexpression promotes class I PI3K and the serine/threoninespecific protein kinase Akt signaling and oncogenic growth [Thapa 2015]; physiological function (the enzyme functions as a member of the rDNA silencing complex) [Chakrabarti 2015]; malfunction (enzyme silencing impairs CD28-mediated IL-8 and IL-2 transcriptional activation) [Muscolini 2013]; physiological function (the enzyme is a key modulator of CD28 costimulatory signals and required for CD28-mediated transcription of both interleukin-8 and interleukin-2 genes) [Muscolini 2013]; physiological function (the enzyme is a key modulator of CD28 costimulatory signals leading to the efficient T cell activation. Enzyme recruitment and activation is essential for CD28-mediated cytoskeleton rearrangement necessary for organizing a complete signaling compartment leading to downstream signaling functions) [Muscolini 2015]; physiological function (CD28 induces the recruitment of the enzyme to the immunological synapse, where it regulates filamin A and lipid raft accumulation, as well as T cell activation, in a nonredundant manner) [Kallikourdis 2016]; physiological function (the enzyme prevents the decrease in the HRG (human ether-a-go-go-related gene) potassium current induced by Gq protein-coupled receptor stimulation) [Kubo 2015]; physiological function (overexpression of isoform PIP5K1A results in significant enhancement of non-amyloidogenic amyloid precursor protein processing and a concomitant suppression of the amyloidogenic pathway, leading to a marked decrease in secreted amyloid-beta peptide) [Wu 2020]; malfunction (knockdown of isoform PIPKIgammai5 leads to the loss of mitogen-inducible gene 6 expression, which dramatically enhances and prolongs epidermal growth factor receptor-mediated cell signaling) [Sun 2016]; physiological function (isoform PIPKIgammai5 controls Mig6 ubiquitination and degradation. Isoform PIPKIgammai5, the E3 ubiquitin ligase neuronal precursor cell-expressed developmentally down-regulated 4-1, and mitogen-inducible gene 6 form a molecular nexus that controls epidermal growth factor receptor activation and downstream signalling) [Sun 2016]
Function in Homo sapiens: metabolism (enzyme isoform PIP5KIgamma regulates KCNQ2/3 currents and store-operated calcium entry in distinct ways in tsA201 cells) [De La Cruz 2020]; metabolism (enzyme isoforms PIP5KIbeta regulates KCNQ2/3 currents and store-operated calcium entry in distinct ways in tsA201 cells) [De La Cruz 2020]; malfunction (downregulation of isoforms PIP5K1alpha and PIP5K1gamma strongly impairs the targeting of HIV-1 Gag polyprotein precursor Pr55Gag to the plasma membrane with a rerouting of the polyprotein within intracellular compartments) [Gonzales 2020]; physiological function (the 1-phosphatidyl-1D-myo-inositol 4,5-bisphosphate pools produced by isoforms PIP5K1alpha and gamma are involved in HIV-1 Gag polyprotein precursor Pr55Gag plasma membrane targeting process) [Gonzales 2020]
Expression in Homo sapiens: the enzyme is overexpressed in triple-negative breast cancers (up-regulated) [Thapa 2015]
Localisation in Homo sapiens: soluble [Smith 1986]; cytosol (type I kinase is membrane bound and type II kinase is both membrane bound and cytosolic) [Bazenet 1992]; membrane (type I kinase is membrane bound and type II kinase is both membrane bound and cytosolic) [Bazenet 1992]; membrane (associated with, peripheral membrane protein) [Ling 1989]; cytosol [Kanaho 2003]; plasma membrane (translocation to the plasma membrane of isozyme beta is dependent on ARF6 and EGF, and is completely inhibited by the recombinant GTP-binding-deficient ARF6 mutant N122I) [Kanaho 2003]; plasma membrane (only during cell-cell contact) [Akiyama 2005]; vesicle [Akiyama 2005]; plasma membrane [Halstead 2006, Kallikourdis 2016, De La Cruz 2020, Gonzales 2020, Yang 2019]; endosome (localizes mainly to early endosomes. PIKfyve is distributed in microdomains) [Cabezas 2006]; membrane [Kisseleva 2005]; plasma membrane (phosphatidylinositol 4-phosphate 5-kinase Igamma_v6 splice variant) [Xia 2011]; endosome [Sun 2013]; nucleus [Porciello 2016, Chakrabarti 2015]; nucleolus [Chakrabarti 2015]
Source tissue in Homo sapiens: platelet [Smith 1986]; erythrocyte (two form of PIP kinase: type I kinase is membrane bound and type II kinase is both membrane bound and cytosolic) [Bazenet 1992]; erythrocyte [Ling 1989, Oude Weernink 2004]; HEK-293 cell [Oude Weernink 2000, Xia 2011, Choi 2013, Lacalle 2015, Chakrabarti 2015]; blood platelet [Oude Weernink 2004]; brain [Oude Weernink 2004]; A-431 cell [Akiyama 2005]; epithelial cell [Akiyama 2005, Gallicchio 2010]; HeLa cell [Halstead 2006]; keratinocyte [Kisseleva 2005]; HL-60 cell [Lacalle 2007, Lacalle 2015]; HL-60 cell (enzyme is enriched in the uropod during chemotaxis of differentiated HL-60 cells. Enrichment occurs early upon chemoattractant stimulation and is persistent during chemotaxis, concomitant with enrichment of phosphatidylinositol 4,5-bisphosphate) [Lokuta 2007]; neutrophil (enzyme is enriched in the uropod during chemotaxis of primary neutrophils. Enrichment occurs early upon chemoattractant stimulation and is persistent during chemotaxis, concomitant with enrichment of phosphatidylinositol 4,5-bisphosphate) [Lokuta 2007]; brain (phosphatidylinositol 4-phosphate 5-kinase Igamma_v6 is not a major brain variant) [Xia 2011]; HK-2 cell [Gallicchio 2010]; proximale tubular epithelium [Gallicchio 2010]; umbilical vein endothelium [Sakurai 2011]; vascular endothelial cell [Sakurai 2011]; microglial cell [Nguyen 2013]; MCF-7 cell [Choi 2013, Thapa 2013, Thapa 2015, Chakrabarti 2015]; MDA-MB-231 cell [Choi 2013, Thapa 2013, Thapa 2015, Sun 2016]; MDCK cell [Choi 2013]; HEK-293T cell [Lacalle 2015, Wu 2020]; T-cell [Porciello 2016, Kallikourdis 2016]; HCC-1954 cell [Thapa 2013, Thapa 2015]; NIH-3T3 cell [Thapa 2013]; SUM-1315MO2 cell [Thapa 2013, Thapa 2015]; T-47D cell [Thapa 2013, Thapa 2015]; CAL-51 cell [Thapa 2015]; SUM-159PT cell [Thapa 2015]; A-549 cell [Chakrabarti 2015]; culture condition:CD4+ cell [Muscolini 2013, Muscolini 2015, Kallikourdis 2016]; T-lymphocyte [Muscolini 2013, Muscolini 2015, Kallikourdis 2016]; cerebral cortical neuron [Wu 2020]; tsA-201 cell [De La Cruz 2020]; TZM-bl cell [Gonzales 2020]
Post-translational modification in Homo sapiens: phosphoprotein (the enzyme is negatively regulated by, besides other mechanisms, phosphorylation, autophosphorylation is enhanced by phosphatidylinositol, Ca2+ induces dephosphorylation of isozyme gamma at serine 264, phosphorylation by 9,11-dideoxy-9alpha,11alpha-methanoepoxyprostaglandin U46619 is inhibited by genistein in platelets, tyrosine phosphorylation by focal adhesion kinase of isozyme gamma brain splice variant associated to the FERM domain of talin in brain) [Oude Weernink 2004]; phosphoprotein [Porciello 2016]; sumoylation (SUMOylation at Lys-244 and Lys-490 directs the enzyme's nuclear entry and its interaction with H3K9me3/HP1-alpha, respectively) [Chakrabarti 2015]
Variants in Homo sapiens: chimeric protein in which the core kinase domain of phosphatidylinositol 4-phosphate 5-kinase 1alpha has been fused to a beta-arrestin mutant deficient in phosphatidylinositol 4,5-bisphosphate binding rescues internalization of beta2-adrenergic receptor [Nelson 2008]; knockdown of phosphatidylinositol 4-phosphate 5-kinase beta with siRNA inhibits cell polarization and impairs cell directionality during dHL60 chemotaxis [Lacalle 2007]; PIP5Kgamma isozyme knockout by siRNA. Transfection of HK2 cells with PIP5Kgamma siRNA prevents advanced glycation end products-bovine serum albumin inhibition of renal Na+/K+ ATPase activity [Gallicchio 2010]; D309N (inactive mutant) [Nguyen 2013]; R427Q (inactive mutant) [Nguyen 2013]; K244A (the mutant protein localizes in the cytosol) [Chakrabarti 2015]; D310K (inactive) [Muscolini 2013]; K138A (inactive) [Kubo 2015]; D309N (inactive) [Wu 2020]
Subunits in Homo sapiens: x * 53000, SDS-PAGE [Bazenet 1992, Ling 1989]; the enzyme possesses a central so-called kinase core domain containing the activation loop which is responsible for substrate specificity and subcellular targeting of the enzyme [Kanaho 2003]; x * 68000, isozymes alpha or beta, x * 90000, isozyme gamma [Oude Weernink 2004]; following stimulation of the beta2-adrenergic receptor, beta-arrestins bind phosphatidylinositol 4-phosphate 5-kinase 1alpha. A beta-arrestin mutant deficient in phosphatidylinositol 4,5-bisphosphate binding fails to interact with phosphatidylinositol 4-phosphate 5-kinase 1alpha and is not associated with phosphatidylinositol kinase activity in vitro, and no longer internalizes beta2-adrenergic receptor [Nelson 2008]; x * 100000, SDS-PAGE [Sun 2013]; homodimer or heterodimer (isoforms PIP5KIbeta and PIP5KIgamma) [Lacalle 2015]; x * 68000, SDS-PAGE [Chakrabarti 2015, Wu 2020]; x * 95000, isoform PIPKIgammai5, SDS-PAGE [Sun 2016]; x * 72000, isoform PIP5K1alpha, SDS-PAGE [Gonzales 2020]; x * 90000, isoform PIP5K1gamma, SDS-PAGE [Gonzales 2020]
Molecular weight in Homo sapiens: 53000 Da (x * 53000, SDS-PAGE) [Bazenet 1992, Ling 1989]; 150000 Da (gel filtration) [Ling 1989]; 68000 Da (x * 68000, isozymes alpha or beta, x * 90000, isozyme gamma) [Oude Weernink 2004]; 90000 Da (x * 68000, isozymes alpha or beta, x * 90000, isozyme gamma) [Oude Weernink 2004]; 87000 Da (SDS-PAGE) [Akiyama 2005]; 237000 Da (calculated from sequence) [Cabezas 2006]; 100000 Da (x * 100000, SDS-PAGE) [Sun 2013]; 68000 Da (x * 68000, SDS-PAGE) [Chakrabarti 2015]
Storage in Homo sapiens: -70°C, stable in concentrated form [Ling 1989]; 4°C, storage causes the 53000 Da enzyme to be slowly degraded to a 45000 Da peptide [Ling 1989]
Cloning in Homo sapiens: expression in COS cells [Zhang 1997]; functional expression in HeLa cells as GFP-fusion protein, translocation to the plasma membrane by coexpression of ARF6 upon stimulation by EGF, coexpression of ARF6 mutant N122I inhibits the membrane ruffling, overview [Kanaho 2003]; expression of isozyme alpha as GST-fusion protein in Escherichia coli [Perera 2005]; expressed in Sf9 cells and MEF cells [Kisseleva 2005]; expression in HEK-203 cell [Nelson 2008]; cloning of splice variant phosphatidylinositol 4-phosphate 5-kinase Igamma_v6, expression in COS-7 cells. In humans there is an alternative splice site 78 residues into exon 16c that splices out the rest of the Igamma_v5 insert, and then jumps either 1. to the start of exon 17 to generate human Igamma_v3 (the stop codon is then at the start of human exon 18), or 2. straight to that stop codon in exon 18 to generate human Igamma_v6, cloning of splice variants phosphatidylinositol 4-phosphate 5-kinase Igamma_v3, and Igamma_i2 and expression analysis [Xia 2011]; isozyme PIP5K1beta expression in HEK-293T and COS-7 cells [Sakurai 2011]; expressed in Escherichia coli BL21(DE3) cells [Choi 2013]; expressed in CHO cells [Kubo 2015]; expressed as His6-tagged protein in Escherichia coli BL21(DE3) cells [Sun 2016]; expressed in Chinese hamster ovary cells [Yang 2019]
Purification in Homo sapiens: cytosolic enzyme type II enzyme and membrane-bound type I and type II enzyme [Bazenet 1992]; recombinan GST-fusion isozyme alpha from Escherichia coli [Perera 2005]; Talon metal affinity column chromatography [Kisseleva 2005]; Ni-NTA agarose column chromatography [Sun 2016]

Enzyme: EC 2.7.1.68: 1-phosphatidylinositol-4-phosphate 5-kinase.
Class: Transferases > Transferring phosphorus-containing groups > Phosphotransferases with an alcohol group as acceptor
Synonyms: Diphosphoinositide kinase, More, Mss4, MSS4p, phosphatidylinositol 4-phosphate 5-kinase, phosphatidylinositol 4-phosphate 5-kinase alpha, phosphatidylinositol 4-phosphate 5-kinase gamma, phosphatidylinositol 4-phosphate 5-kinase gamma661, phosphatidylinositol 4-phosphate 5-kinase Igamma b, phosphatidylinositol 4-phosphate 5-kinase Igamma_i2, phosphatidylinositol 4-phosphate 5-kinase Igamma_v3, phosphatidylinositol 4-phosphate 5-kinase Igamma_v6, phosphatidylinositol 4-phosphate 5-kinase-Ibeta, phosphatidylinositol 4-phosphate kinase, phosphatidylinositol 5-kinase gamma, phosphatidylinositol kinase type I, phosphatidylinositol monophosphate 5-kinase, phosphatidylinositol phosphate 5-kinase, phosphatidylinositol phosphate 5-kinase 1, phosphatidylinositol phosphate 5-kinase 10, phosphatidylinositol phosphate 5-kinase Ibeta, phosphatidylinositol phosphate kinase type I gamma, phosphatidylinositol-4-phosphate 5' kinase, phosphatidylinositol-4-phosphate 5-kinase, phosphatidylinositol-4-phosphate 5-kinase gamma 635, phosphoinositol-4-phosphate-5-kinase, PI 4-phosphate 5-kinase, PI(4)P 5-kinase, PI4P 5-kinase, PI4P5K, PIP kinase, PIP-5kin, PIP5K, PIP5K type I, PIP5K-Ib, PIP5K3, PIP5K9, PIP5Kalpha, PIP5Kbeta, PIP5Kgamma, PIP5Kgamma635, PIP5Kgamma661, PIP5KI, PIP5KIgamma_i2, PIP5KIgamma_v3, PIP5KIgamma_v6, PIP5Ks, PIPK, PIPK1, PIPK10, PIPK1gamma-87, PIPKalpha, PIPKIalpha, PIPkin, PIPkin Igammab, PIPkinIgamma93, ppk-1, PtdIns(4)P 5-kinase, PtdIns4P5K, PtdInsP, type I phosphatidylinositol-4-phosphate 5-kinase, type I PI 4-phosphate 5-kinase, type I PtdInsP kinase, type Igamma phosphatidylinositol 4-phosphate 5-kinase
KEGG pathways: Inositol phosphate metabolism
MetaCyc pathways: 3-phosphoinositide biosynthesis; D-myo-inositol (1,4,5)-trisphosphate biosynthesis; D-myo-inositol-5-phosphate metabolism
Protein in Homo sapiens: studied in [Smith 1986, Bazenet 1992, Ling 1989, Zhang 1997, Oude Weernink 2000, Akiyama 2005, Halstead 2006, Kisseleva 2005, Nelson 2008, Gallicchio 2010, Sakurai 2011, Sun 2013, Lacalle 2015, Porciello 2016, Thapa 2013, Thapa 2015, Muscolini 2013, Muscolini 2015, Kallikourdis 2016, Kubo 2015, Wu 2020, Sun 2016, Yang 2019]; 3 isozymes alpha, beta, and gamma [Kanaho 2003]; enzyme form type I, 3 isozymes alpha, beta, gamma in several splicing variants [Oude Weernink 2004]; PIP5K1A (Q99755) (isozyme alpha type I; type I isozyme alpha) [Perera 2005]; PIKFYVE (Q9Y2I7) [Cabezas 2006]; isoform phosphatidylinositol 4-phosphate 5-kinase beta, type I enzyme [Lacalle 2007]; isoform phosphatidylinositol 4-phosphate 5-kinase type Igamma [Lokuta 2007]; three splice variants phosphatidylinositol 4-phosphate 5-kinase Igamma_v6, Igamma_v3, and Igamma_i2 [Xia 2011]; isozymes PIP5Kalpha, PIP5Kbeta, and PIP5Kgamma [Nguyen 2013]; PIP5K1C (O60331) [Choi 2013]; PIP5K1A (Q99755) [Chakrabarti 2015]; PIP5K1B (O14986), PIP5K1C (O60331) [De La Cruz 2020]; PIP5K1C (O60331), PIP5K1A (Q99755) [Gonzales 2020]
Names used in Homo sapiens: PI(4)P 5-kinase [Kanaho 2003, Kisseleva 2005]; phosphatidylinositol 4-phosphate 5-kinase [Oude Weernink 2004, Muscolini 2015, Yang 2019]; PIP5K type I [Oude Weernink 2004]; PIP5KI [Oude Weernink 2004]; PIPKIalpha [Perera 2005, Kisseleva 2005]; phosphatidylinositol-4-phosphate 5-kinase gamma 635 [Akiyama 2005]; PIP5Kgamma635 [Akiyama 2005]; PIP5Kbeta [Halstead 2006, Kallikourdis 2016]; phosphatidylinositol 4-phosphate 5-kinase Igamma_i2 [Xia 2011]; phosphatidylinositol 4-phosphate 5-kinase Igamma_v3 [Xia 2011]; phosphatidylinositol 4-phosphate 5-kinase Igamma_v6 [Xia 2011]; PIP5KIgamma_i2 [Xia 2011]; PIP5KIgamma_v3 [Xia 2011]; PIP5KIgamma_v6 [Xia 2011]; phosphatidylinositol 4-phosphate 5-kinase gamma [Gallicchio 2010]; PIP5Kgamma [Gallicchio 2010]; phosphatidylinositol-4-phosphate 5-kinase [Sakurai 2011]; phosphatidylinositol 4-phosphate 5-kinase alpha [Nguyen 2013, Muscolini 2013]; PI 4-phosphate 5-kinase [Nguyen 2013]; PIP5K [Nguyen 2013, Chakrabarti 2015, Wu 2020]; PIP5Kalpha [Nguyen 2013, Muscolini 2013, Muscolini 2015]; type I PI 4-phosphate 5-kinase [Nguyen 2013]; PIPKIgammai5 [Sun 2013, Sun 2016]; type I gamma phosphatidylinositol phosphate 5-kinase i5 [Sun 2013, Sun 2016]; type Igamma PIP 5-kinase [Sun 2013]; PIPKIgamma [Choi 2013, Thapa 2015]; type Igamma phosphatidylinositol 4-phosphate 5-kinase [Choi 2013]; PIP5KIalpha (isoform) [Lacalle 2015]; PIP5KIbeta (isoform) [Lacalle 2015, De La Cruz 2020]; PIP5KIgamma (isoform) [Lacalle 2015, De La Cruz 2020]; type I phosphatidylinositol 4-phosphate 5-kinase [Lacalle 2015]; phosphatidylinositol 4,5-biphosphate kinase [Porciello 2016]; PIP5Kalpha (isoform) [Porciello 2016, Yang 2019]; PIP5Kbeta (isoform) [Porciello 2016, Yang 2019]; PIP5Kgamma (isoform) [Porciello 2016, Yang 2019]; phosphatidylinositol phosphate 5-kinase Igammai2 [Thapa 2013]; PIPKIgammaI2 [Thapa 2013]; phosphatidylinositol 4-phosphate 5-kinase Igamma [Thapa 2015]; phosphatidylinositol-4-phosphate 5-kinase1alpha [Chakrabarti 2015]; phosphatidylinositol 4-phosphate 5-kinase beta [Kallikourdis 2016]; phosphatidylinositol4-phosphate 5-kinase [Kubo 2015]; PI(4)P5-K [Kubo 2015]; PIP5K type Ialpha [Wu 2020]; PIP5K1A [Wu 2020]; type 1 phosphatidylinositol-4-phosphate 5-kinase [Wu 2020]; type I phosphatidylinositol phosphate 5-kinase [De La Cruz 2020]; PIP5K1alpha (isoform) [Gonzales 2020]; PIP5K1gamma (isoform) [Gonzales 2020]; type I phosphatidylinositol-4-phosphate 5-kinase alpha [Gonzales 2020]; type I phosphatidylinositol-4-phosphate 5-kinase gamma [Gonzales 2020]

References:
[Smith 1986] Smith, P.M.; Wreggett, K.A.; Irvine, R.F. The phosphatidylinositol 4-phosphate kinase of rat brain and human platelets (1986), Biochem. Soc. Trans., 14, 1145-1146.
[Bazenet 1992] Bazenet, C.E.; Anderson, R.A. Phosphatidylinositol-4-phosphate 5-kinases from human erythrocytes (1992), Methods Enzymol., 209, 189-202.
[Ling 1989] Ling, L.E.; Schulz, J.T.; Cantley, L.C. Characterization and purification of membrane-associated phosphatidylinositol-4-phosphate kinase from human red blood cells (1989), J. Biol. Chem., 264, 5080-5088.
[Zhang 1997] Zhang, X.; Loijens, J.C.; Boronenkov, I.V.; Parker, G.J.; Norris, F.A.; Chen, J.; Thum, O.; Prestwich, G.D.; Majerus, P.W.; Anderson, R.A. Phosphatidylinositol-4-phosphate 5-kinase isozymes catalyze the synthesis of 3-phosphate-containing phosphatidylinositol signaling molecules (1997), J. Biol. Chem., 272, 17756-17761.
[Oude Weernink 2000] Oude Weernink, P.A.; Schulte, P.; Guo, Y.; Wetzel, J.; Amano, M.; Kaibuchi, K.; Haverland, S.; Voss, M.; Schmidt, M.; Mayr, G.W.; Jakobs, K.H. Stimulation of phosphatidylinositol-4-phosphate 5-kinase by Rho-kinase (2000), J. Biol. Chem., 275, 10168-10174.
[Kanaho 2003] Kanaho, Y.; Miyazaki, H.; Yamazaki, M. Activation of PI(4)P 5-kinase by small G proteins (2003), Adv. Enzyme Regul., 43, 107-119.
[Oude Weernink 2004] Oude Weernink, P.A.; Schmidt, M.; Jakobs, K.H. Regulation and cellular roles of phosphoinositide 5-kinases (2004), Eur. J. Pharmacol., 500, 87-99.
[Perera 2005] Perera, I.Y.; Davis, A.J.; Galanopoulou, D.; Im, Y.J.; Boss, W.F. Characterization and comparative analysis of Arabidopsis phosphatidylinositol phosphate 5-kinase 10 reveals differences in Arabidopsis and human phosphatidylinositol phosphate kinases (2005), FEBS Lett., 579, 3427-3432.
[Akiyama 2005] Akiyama, C.; Shinozaki-Narikawa, N.; Kitazawa, T.; Hamakubo, T.; Kodama, T.; Shibasaki, Y. Phosphatidylinositol-4-phosphate 5-kinase gamma is associated with cell-cell junction in A431 epithelial cells (2005), Cell Biol. Int., 29, 514-520.
[Halstead 2006] Halstead, J.R.; van Rheenen, J.; Snel, M.H.; Meeuws, S.; Mohammed, S.; DSantos, C.S.; Heck, A.J.; Jalink, K.; Divecha, N. A role for PtdIns(4,5)P2 and PIP5Kalpha in regulating stress-induced apoptosis (2006), Curr. Biol., 16, 1850-1856.
[Cabezas 2006] Cabezas, A.; Pattni, K.; Stenmark, H. Cloning and subcellular localization of a human phosphatidylinositol 3-phosphate 5-kinase, PIKfyve/Fab1 (2006), Gene, 371, 34-41.
[Kisseleva 2005] Kisseleva, M.; Feng, Y.; Ward, M.; Song, C.; Anderson, R.A.; Longmore, G.D. The LIM protein Ajuba regulates phosphatidylinositol 4,5-bisphosphate levels in migrating cells through an interaction with and activation of PIPKI alpha (2005), Mol. Cell. Biol., 25, 3956-3966.
[Nelson 2008] Nelson, C.D.; Kovacs, J.J.; Nobles, K.N.; Whalen, E.J.; Lefkowitz, R.J. Beta-arrestin scaffolding of phosphatidylinositol 4-phosphate 5-kinase Ialpha promotes agonist-stimulated sequestration of the beta2-adrenergic receptor (2008), J. Biol. Chem., 283, 21093-21101.
[Lacalle 2007] Lacalle, R.A.; Peregil, R.M.; Albar, J.P.; Merino, E.; Martinez-A, C.; Merida, I.; Manes, S. Type I phosphatidylinositol 4-phosphate 5-kinase controls neutrophil polarity and directional movement (2007), J. Cell Biol., 179, 1539-1553.
[Lokuta 2007] Lokuta, M.A.; Senetar, M.A.; Bennin, D.A.; Nuzzi, P.A.; Chan, K.T.; Ott, V.L.; Huttenlocher, A. Type Igamma PIP kinase is a novel uropod component that regulates rear retraction during neutrophil chemotaxis (2007), Mol. Biol. Cell, 18, 5069-5080.
[Xia 2011] Xia, Y.; Irvine, R.F.; Giudici, M.L. Phosphatidylinositol 4-phosphate 5-kinase Igamma_v6, a new splice variant found in rodents and humans (2011), Biochem. Biophys. Res. Commun., 411, 416-420.
[Gallicchio 2010] Gallicchio, M.A.; Bach, L.A. Advanced glycation end products inhibit Na+ K+ ATPase in proximal tubule epithelial cells: role of cytosolic phospholipase A2alpha and phosphatidylinositol 4-phosphate 5-kinase gamma (2010), Biochim. Biophys. Acta, 1803, 919-930.
[Sakurai 2011] Sakurai, A.; Jian, X.; Lee, C.J.; Manavski, Y.; Chavakis, E.; Donaldson, J.; Randazzo, P.A.; Gutkind, J.S. Phosphatidylinositol-4-phosphate 5-kinase and GEP100/Brag2 protein mediate antiangiogenic signaling by semaphorin 3E-plexin-D1 through Arf6 protein (2011), J. Biol. Chem., 286, 34335-34345.
[Nguyen 2013] Nguyen, T.T.; Kim, Y.M.; Kim, T.D.; Le, O.T.; Kim, J.J.; Kang, H.C.; Hasegawa, H.; Kanaho, Y.; Jou, I.; Lee, S.Y. Phosphatidylinositol 4-phosphate 5-kinase alpha facilitates toll-like receptor 4-mediated microglial inflammation through regulation of the toll/interleukin-1 receptor domain-containing adaptor protein (TIRAP) location (2013), J. Biol. Chem., 288, 5645-5659.
[Sun 2013] Sun, Y.; Hedman, A.C.; Tan, X.; Schill, N.J.; Anderson, R.A. Endosomal type Igamma PIP 5-kinase controls EGF receptor lysosomal sorting (2013), Dev. Cell, 25, 144-155.
[Choi 2013] Choi, S.; Thapa, N.; Hedman, A.C.; Li, Z.; Sacks, D.B.; Anderson, R.A. IQGAP1 is a novel phosphatidylinositol 4,5 bisphosphate effector in regulation of directional cell migration (2013), EMBO J., 32, 2617-2630.
[Lacalle 2015] Lacalle, R.A.; de Karam, J.C.; Martinez-Munoz, L.; Artetxe, I.; Peregil, R.M.; Sot, J.; Rojas, A.M.; Goni, F.M.; Mellado, M.; Manes, S. Type I phosphatidylinositol 4-phosphate 5-kinase homo- and heterodimerization determines its membrane localization and activity (2015), FASEB J., 29, 2371-2385.
[Porciello 2016] Porciello, N.; Kunkl, M.; Viola, A.; Tuosto, L. Phosphatidylinositol 4-phosphate 5-kinases in the regulation of T cell activation (2016), Front. Immunol., 7, 186.
[Thapa 2013] Thapa, N.; Choi, S.; Hedman, A.; Tan, X.; Anderson, R.A. Phosphatidylinositol phosphate 5-kinase Igammai2 in association with Src controls anchorage-independent growth of tumor cells (2013), J. Biol. Chem., 288, 34707-34718.
[Thapa 2015] Thapa, N.; Choi, S.; Tan, X.; Wise, T.; Anderson, R.A. Phosphatidylinositol phosphate 5-kinase Igamma and phosphoinositide 3-kinase/Akt signaling couple to promote oncogenic growth (2015), J. Biol. Chem., 290, 18843-18854.
[Chakrabarti 2015] Chakrabarti, R.; Sanyal, S.; Ghosh, A.; Bhar, K.; Das, C.; Siddhanta, A. Phosphatidylinositol-4-phosphate 5-kinase 1alpha modulates ribosomal RNA gene silencing through its interaction with histone H3 lysine 9 trimethylation and heterochromatin protein HP1-alpha (2015), J. Biol. Chem., 290, 20893-20903.
[Muscolini 2013] Muscolini, M.; Camperio, C.; Capuano, C.; Caristi, S.; Piccolella, E.; Galandrini, R.; Tuosto, L. Phosphatidylinositol 4-phosphate 5-kinase alpha activation critically contributes to CD28-dependent signaling responses (2013), J. Immunol., 190, 5279-5286.
[Muscolini 2015] Muscolini, M.; Camperio, C.; Porciello, N.; Caristi, S.; Capuano, C.; Viola, A.; Galandrini, R.; Tuosto, L. Phosphatidylinositol 4-phosphate 5-kinase alpha and Vav1 mutual cooperation in CD28-mediated actin remodeling and signaling functions (2015), J. Immunol., 194, 1323-1333.
[Kallikourdis 2016] Kallikourdis, M.; Trovato, A.E.; Roselli, G.; Muscolini, M.; Porciello, N.; Tuosto, L.; Viola, A. Phosphatidylinositol 4-phosphate 5-kinase beta controls recruitment of lipid rafts into the immunological synapse (2016), J. Immunol., 196, 1955-1963.
[Kubo 2015] Kubo, T.; Ding, W.G.; Toyoda, F.; Fujii, Y.; Omatsu-Kanbe, M.; Matsuura, H. Phosphatidylinositol4-phosphate 5-kinase prevents the decrease in the HERG potassium current induced by Gq protein-coupled receptor stimulation (2015), J. Pharmacol. Sci., 127, 127-134.
[Wu 2020] Wu, P.F.; Bhore, N.; Lee, Y.L.; Chou, J.Y.; Chen, Y.W.; Wu, P.Y.; Hsu, W.M.; Lee, H.; Huang, Y.S.; Lu, P.J.; Liao, Y.F. Phosphatidylinositol-4-phosphate 5-kinase type 1alpha attenuates Abeta production by promoting non-amyloidogenic processing of amyloid precursor protein (2020), FASEB J., 34, 12127-12146 .
[Sun 2016] Sun, M.; Cai, J.; Anderson, R.A.; Sun, Y. Type I gamma phosphatidylinositol phosphate 5-kinase i5 controls the ubiquitination and degradation of the tumor suppressor mitogen-inducible gene 6 (2016), J. Biol. Chem., 291, 21461-21473 .
[De La Cruz 2020] De La Cruz, L.; Traynor-Kaplan, A.; Vivas, O.; Hille, B.; Jensen, J. Plasma membrane processes are differentially regulated by type I phosphatidylinositol phosphate 5-kinases and RASSF4 (2020), J. Cell Sci., 133, jcs233254 .
[Gonzales 2020] Gonzales, B.; de Rocquigny, H.; Beziau, A.; Durand, S.; Burlaud-Gaillard, J.; Lefebvre, A.; Krull, S.; Emond, P.; Brand, D.; Piver, E. Type I phosphatidylinositol-4-phosphate 5-kinases alpha and gamma play a key role in targeting HIV-1 Pr55Gag to the plasma membrane (2020), J. Virol., 94, e00189-20 .
[Yang 2019] Yang, Y.; Park, M.; Maekawa, M.; Fairn, G.D. Enforced expression of phosphatidylinositol 4-phosphate 5-kinase homolog alters PtdIns(4,5)P2 distribution and the localization of small G-proteins (2019), Sci. Rep., 9, 14789 .